LINC00652 (Homo sapiens): relations recorded in Comparative Toxicogenomics Database
This database curates links between chemicals and genes. Its gene-to-gene pairs are inferred by rule, often only because both genes are linked to the same chemical, so the cited papers may not show a direct effect.

LINC00652 is affected by Arsenic Trioxide [PMID 15894607]; CGP 52608 [PMID 28238834]; Resveratrol [PMID 23557933]; aflatoxin B1 [PMID 27153756]; all-trans-retinoic acid [PMID 15894607]; valproic acid [PMID 29154799].
LINC00652 is in a complex with RORA.